# NDP-hexose 2,3-dehydratase
KEGG ortholog K21212
Symbol: ncsC2

Reactions catalysed:
* NDP-4-oxo-6-deoxy-D-mannose <=> NDP-2,6-dideoxy-D-glycero-hex-2-enos-4-ulose (R11431)

Pathways:
* Biosynthesis of enediyne antibiotics (map01059)
* Biosynthesis of secondary metabolites (map01110)

Cross-references:
* COG: COG0451

References:
* Liu W et al. The neocarzinostatin biosynthetic gene cluster from Streptomyces carzinostaticus ATCC 15944 involving two iterative type I polyketide synthases. Chem Biol 12:293-302 (2005) doi:10.1016/j.chembiol.2004.12.013
